Purine metabolism in an organism that the file does not name
Subsystem of OptFlux repository model iCM925, a genome-scale metabolic model of an organism that the file does not name. It holds 62 reactions and 48 genes.

1. Adenylate kinase (ADK1), EC 2.7.4.3
   amp + atp → 2 adp  (cytoplasm)
   Genes: Cbei_0172

2. Adenylate cyclase (ADNCYC), EC 4.6.1.1
   atp → camp + ppi  (cytoplasm)
   Genes: Cbei_4540

3. ADPribose diphosphatase (ADPRDP), EC 3.6.1.13
   adprib + h2o → amp + 2 h + r5p  (cytoplasm)
   Genes: Cbei_2546

4. Adenine phosphoribosyltransferase (ADPT), EC 2.4.2.7, 2.4.2.8
   amp + ppi ⇌ ade + prpp  (cytoplasm)
   Genes: Cbei_1539 or Cbei_4228

5. Adenine deaminase (ADD), EC 3.5.4.2
   ade + h + h2o → hxan + nh4  (cytoplasm)
   Genes: Cbei_1277 or Cbei_1975

6. Hypoxanthine dehydrogenase (HXAND), EC 1.17.1.4
   h2o + hxan + nad → h + nadh + xan  (cytoplasm)
   Genes: Cbei_1984

7. Purine-nucleoside phosphorylase (Xanthosine) (PUNP7), EC 2.4.2.-, 2.4.2.1
   pi + xtsn ⇌ r1p + xan  (cytoplasm)
   Genes: Cbei_3125 or Cbei_4142

8. Purine-nucleoside phosphorylase (Adenosine) (PUNP1), EC 2.4.2.1
   adn + pi ⇌ ade + r1p  (cytoplasm)
   Genes: Cbei_3125 or Cbei_4142

9. Purine-nucleoside phosphorylase (Deoxyadenosine) (PUNP2), EC 2.4.2.1
   dad-2 + pi ⇌ 2dr1p + ade  (cytoplasm)
   Genes: Cbei_3125 or Cbei_4142

10. Purine-nucleoside phosphorylase (Deoxyguanosine) (PUNP4), EC 2.4.2.1, 2.4.2.4
   dgsn + pi ⇌ 2dr1p + gua  (cytoplasm)
   Genes: Cbei_3125 or Cbei_4143

11. Purine-nucleoside phosphorylase (Deoxyinosine) (PUNP6), EC 2.4.2.1, 2.4.2.4
   din + pi ⇌ 2dr1p + hxan  (cytoplasm)
   Genes: Cbei_3125 or Cbei_4144

12. Hypoxanthine phosphoribosyltransferase (Hypoxanthine) (HXPRT), EC 2.4.2.8
   hxan + prpp → imp + ppi  (cytoplasm)
   Genes: Cbei_0099 or Cbei_4228

13. IMP cyclohydrolase (IMPC), EC 2.1.2.3, 3.5.4.10
   h2o + imp ⇌ fprica  (cytoplasm)
   Genes: Cbei_1059

14. IMP dehydrogenase (IMPD), EC 1.1.1.205
   h2o + imp + nad → h + nadh + xmp  (cytoplasm)
   Genes: Cbei_0480 or Cbei_2114 or Cbei_0331

15. GMP synthase (GMPS), EC 6.3.5.2
   atp + nh4 + xmp → amp + gmp + 2 h + ppi  (cytoplasm)
   Genes: Cbei_0332

16. Guanylate kinase (GMP:ATP) (GK1), EC 2.7.4.8
   atp + gmp ⇌ adp + gdp  (cytoplasm)
   Genes: Cbei_1141

17. Guanine phosphoribosyltransferase (GUAPRT), EC 2.4.2.22, 2.4.2.7, 2.4.2.8
   gmp + ppi ⇌ gua + prpp  (cytoplasm)
   Genes: Cbei_0099 or Cbei_4228

18. Guanine deaminase (GUAD), EC 3.5.4.3
   gua + h + h2o → nh4 + xan  (cytoplasm)
   Genes: Cbei_1972

19. Xanthine dehydrogenase (XAND), EC 1.17.1.4
   h2o + nad + xan → h + nadh + urate  (cytoplasm)
   Genes: Cbei_1984

20. Xanthine phosphoribosyltransferase (XPPT), EC 2.4.2.22, 2.4.2.8
   ppi + xmp ⇌ prpp + xan  (cytoplasm)
   Genes: Cbei_0099 or Cbei_4228

21. PRAICPPRT
   aicar + ppi ⇌ amimdecarbam + prpp  (cytoplasm)
   Genes: Cbei_1539

22. Purine-nucleoside phosphorylase (Guanosine) (PUNP3), EC 2.4.2.1, 2.4.2.15
   gsn + pi ⇌ gua + r1p  (cytoplasm)
   Genes: Cbei_3125 or Cbei_4142

23. Purine-nucleoside phosphorylase (Inosine) (PUNP5), EC 2.4.2.1, 2.4.2.15
   ins + pi ⇌ hxan + r1p  (cytoplasm)
   Genes: Cbei_3125 or Cbei_4142

24. 5'-nucleotidase (GMP) (NTD9), EC 3.1.3.5
   gmp + h2o → gsn + pi  (cytoplasm)
   Genes: Cbei_1007 or Cbei_0638

25. GMP synthase (GMPS2), EC 6.3.5.2
   atp + gln-L + h2o + xmp → amp + glu-L + gmp + 2 h + ppi  (cytoplasm)
   Genes: Cbei_0332

26. 5'-nucleotidase (XMP) (NTD10), EC 3.1.3.5
   h2o + xmp → pi + xtsn  (cytoplasm)
   Genes: Cbei_1007 or Cbei_0635

27. 5'-nucleotidase (IMP) (NTD11), EC 3.1.3.5, 3.1.3.99
   h2o + imp → ins + pi  (cytoplasm)
   Genes: Cbei_1007 or Cbei_0636

28. AICL
   5amimcarb + h → 5amimid + co2  (cytoplasm)
   Genes: Cbei_4408

29. AIRC
   5aizc + h ⇌ air + co2  (cytoplasm)
   Genes: Cbei_1054

30. Allantoinase (ALLTN), EC 3.5.2.5
   alltn + h2o ⇌ alltt + h  (cytoplasm)
   Genes: Cbei_1970

31. Deoxyadenylate kinase (DADK), EC 2.7.4.11, 2.7.4.13, 2.7.4.3
   atp + damp ⇌ adp + dadp  (cytoplasm)
   Genes: Cbei_0172

32. Nucleoside-diphosphate kinase (ATP:dADP) (NDPK8), EC 2.7.4.6
   atp + dadp ⇌ adp + datp  (cytoplasm)
   Genes: Cbei_4232

33. Pyruvate kinase(2) (PYK2), EC 2.7.1.40
   dadp + h + pep → datp + pyr  (cytoplasm)
   Genes: Cbei_1412 or Cbei_4851

34. Deoxyguanylate kinase (dGMP:ATP) (DGK1), EC 2.7.4.12, 2.7.4.13, 2.7.4.8
   atp + dgmp ⇌ adp + dgdp  (cytoplasm)
   Genes: Cbei_1141

35. Nucleoside-diphosphate kinase (ATP:dGDP) (NDPK5), EC 2.7.4.6
   atp + dgdp ⇌ adp + dgtp  (cytoplasm)
   Genes: Cbei_4232

36. Nucleoside triphosphate tripolyhydrolase (NTPTP1), EC 3.1.5.1
   dgtp + h2o → dgsn + pppi  (cytoplasm)
   Genes: Cbei_0851

37. 5'-nucleotidase (dGMP) (NTD8), EC 3.1.3.5, 3.1.3.89
   dgmp + h2o ⇌ dgsn + pi  (cytoplasm)
   Genes: Cbei_1007 or Cbei_0640

38. Adenylate kinase (Inorganic triphosphate) (ADK2), EC 2.7.4.3
   amp + pppi ⇌ adp + ppi  (cytoplasm)
   Genes: Cbei_0172

39. Pyruvate kinase(3) (PYK3), EC 2.7.1.40
   dgdp + h + pep → dgtp + pyr  (cytoplasm)
   Genes: Cbei_1412 or Cbei_4851

40. GTP diphosphokinase (GTPDPK), EC 2.7.6.5
   atp + gtp → amp + gdptp + h  (cytoplasm)
   Genes: Cbei_1540 or Cbei_4602

41. Guanosine-5'-triphosphate,3'-diphosphate diphosphatase (GTPDPDP), EC 3.6.1.11, 3.6.1.40
   gdptp + h2o → h + pi + ppgpp  (cytoplasm)
   Genes: Cbei_2418

42. Guanosine-3',5'-bis(diphosphate) 3'-diphosphatase (PPGPPDP), EC 3.1.7.2
   h2o + ppgpp → gdp + ppi  (cytoplasm)
   Genes: Cbei_1540

43. Guanylate cyclase (GUACYC), EC 4.6.1.1, 4.6.1.2
   gtp → 35cgmp + ppi  (cytoplasm)
   Genes: Cbei_4540

44. Nucleoside-diphosphate kinase (ATP:GDP) (NDPK1), EC 2.7.4.6
   atp + gdp ⇌ adp + gtp  (cytoplasm)
   Genes: Cbei_4232

45. Nucleoside-diphosphate kinase (ATP dIDP) (NDPK10), EC 2.7.4.6
   atp + didp ⇌ adp + ditp  (cytoplasm)
   Genes: Cbei_4232

46. Nucleoside diphosphate kinase  ATPIDP (NDPK9), EC 2.7.4.6
   atp + idp ⇌ adp + itp  (cytoplasm)
   Genes: Cbei_4232

47. 5'-nucleotidase (dAMP) (NTD6), EC 3.1.3.5, 3.1.3.89
   damp + h2o ⇌ dad-2 + pi  (cytoplasm)
   Genes: Cbei_1007 or Cbei_0639

48. 5'-nucleotidase (AMP) (NTD7), EC 3.1.3.5
   amp + h2o → adn + pi  (cytoplasm)
   Genes: Cbei_1007 or Cbei_0637

49. Adenosine deaminase (ADA), EC 3.5.4.4
   adn + h + h2o → ins + nh4  (cytoplasm)
   Genes: Cbei_0513

50. Nucleoside-triphosphatase (GTP) (NTP3), EC 3.6.1.15, 3.6.1.5, 3.6.5.1
   gtp + h2o → gdp + h + pi  (cytoplasm)
   Genes: Cbei_1152

51. POPT
   gdp + h + pep → gtp + pyr  (cytoplasm)
   Genes: Cbei_1412 or Cbei_4851

52. PRAGS
   atp + gly + pram → adp + gar + h + pi  (cytoplasm)
   Genes: Cbei_1060

53. PRASCS
   5aizc + asp-L + atp ⇌ 25aics + adp + h + pi  (cytoplasm)
   Genes: Cbei_1055

54. ADSL2
   25aics → aicar + fum  (cytoplasm)
   Genes: Cbei_1221

55. Phosphoribosylformylglycinamidine synthase (PRFGS), EC 6.3.5.3
   atp + fgam + gln-L + h2o → adp + fpram + glu-L + h + pi  (cytoplasm)
   Genes: Cbei_1053

56. Phosphoribosylaminoimidazole synthase (PRAIS), EC 6.3.3.1
   atp + fpram → adp + air + 2 h + pi  (cytoplasm)
   Genes: Cbei_1057

57. Ribonucleoside-diphosphate reductase (ADP) (RNDR1), EC 1.17.4.1
   adp + trdrd → dadp + h2o + trdox  (cytoplasm)
   Genes: Cbei_0194 or Cbei_0195

58. Ribonucleoside-diphosphate reductase (GDP) (RNDR2), EC 1.17.4.1
   gdp + trdrd → dgdp + h2o + trdox  (cytoplasm)
   Genes: Cbei_0194 or Cbei_0196

59. Ribonucleoside triphosphate reductase  ATP (RNTR1), EC 1.17.4.2
   atp + trdrd → datp + h2o + trdox  (cytoplasm)
   Genes: Cbei_0068

60. Ribonucleoside-triphosphate reductase (ATP) (flavodoxin) (RNTR1c)
   atp + fldrd → datp + fldox + h2o  (cytoplasm)
   Genes: Cbei_0068

61. Ribonucleoside triphosphate reductase  GTP (RNTR2), EC 1.17.4.2
   gtp + trdrd → dgtp + h2o + trdox  (cytoplasm)
   Genes: Cbei_0068

62. Ribonucleoside-triphosphate reductase (GTP) (flavodoxin) (RNTR2c)
   fldrd + gtp → dgtp + fldox + h2o  (cytoplasm)
   Genes: Cbei_0068